MNXR191079: Ferrous iron uptake (GTP-dependent), plasma membrane

Reaction: GDP [side 1] + Fe(2+) [side 1] + H(+) [side 1] + phosphate [side 1] = GTP [side 1] + Fe(2+) [side 2] + H2O [side 1]
Mass and charge balanced. Transport between compartments.
Compounds:
- GDP (MNXM1103285; chebi:58189), C10H12N5O11P2, charge -3, SMILES NC1=NC2=C(N=CN2[C@@H]2O[C@H](COP(=O)([O-])OP(=O)([O-])[O-])[C@@H](O)[C@H]2O)C(=O)N1
- Fe(2+) (MNXM1370983; chebi:29033), Fe, charge 2, SMILES [Fe+2]
- H(+) (MNXM1; mnx:PROTON), H, charge 1, SMILES [H+]
- phosphate (MNXM9; chebi:43474), HO4P, charge -2, SMILES [H]OP(=O)([O-])[O-]
- GTP (MNXM1103553; chebi:37565), C10H12N5O14P3, charge -4, SMILES NC1=NC2=C(N=CN2[C@@H]2O[C@H](COP(=O)([O-])OP(=O)([O-])OP(=O)([O-])[O-])[C@@H](O)[C@H]2O)C(=O)N1
- H2O (WATER; mnx:WATER), H2O, charge 0, SMILES [H]O[H]

The same reaction in each source database:
- BiGG FE2GTPabc (Ferrous iron uptake (GTP-dependent), plasma membrane): Fe2+ mitochondria [cytosol] + GDP C10H12N5O11P2 [cytosol] + H+ [cytosol] + Phosphate [cytosol] = GTP C10H12N5O14P3 [cytosol] + H2O H2O [cytosol] + Fe2+ mitochondria [extracellular]
- BiGG FE2Gabcpp (Iron (II) transport via ABC system (GTP) (periplasm)): Fe2+ mitochondria [cytosol] + GDP C10H12N5O11P2 [cytosol] + H+ [cytosol] + Phosphate [cytosol] = GTP C10H12N5O14P3 [cytosol] + H2O H2O [cytosol] + Fe2+ mitochondria [periplasm]
- MetaCyc TRANS-RXN-424 (G protein coupled Fe2+ transport): Fe2+ [outside] + GTP [inside] + H2O [inside] => Fe2+ [inside] + GDP [inside] + phosphate [inside] + H+ [inside]
- ModelSEED rxn34423 (ferrous iron uptake (GTP-dependent), plasma membrane; R_FE2GTPabc; ferrous iron uptake (GTP-dependent)): H2O [inside] + GTP [inside] + Fe+2 [outside] = Phosphate [inside] + GDP [inside] + H+ [inside] + Fe+2 [inside]
